Organism: Vibrio cholerae O395
Source: CollecTF

Repressed targets (1):
- VC0395_A0351: site TTATGCAATCGAGTTCTCATTA at NC_009457.1:379472-379493, Beta-gal reporter assay, DNAse footprinting, EMSA [PMID:11489126 ], PMID 11489126

Regulon: CRP regulon
Regulator gene: O34015
